CD40: innate immunity interactions
Curated in InnateDB. Organism: Homo sapiens.

BCL2A1 physically interacts with CD40 (physical interaction; BCL2A1 dna). chromatin immunoprecipitation assays, B cell, B-cell lymphoma cell, PMID 17567982
CAV1 physically interacts with CD40 (physical interaction). coimmunoprecipitation, proximal tubule cell, PMID 14665433
CBL physically interacts with CD40 (physical interaction). coimmunoprecipitation, epithelial cell, mammary gland, PMID 12637493
CD40 interacts with AKNA (physical association). electrophoretic mobility supershift assay, lymphocyte, B-lymphocyte cell line, PMID 11268217; unspecified method, PMID 11268217
CD40 interacts with Sfpi1 (physical association). electrophoretic mobility supershift assay, macrophage, ascites, PMID 10823830; unspecified method, PMID 10823830
CD40 interacts with Spib (physical association). electrophoretic mobility supershift assay, macrophage, ascites, PMID 10823830; unspecified method, PMID 10823830
CD40 interacts with Stat1 (physical association). electrophoretic mobility supershift assay, macrophage, ascites, PMID 10823830; unspecified method, PMID 11086058; unspecified method, PMID 12754213; electrophoretic mobility supershift assay, microglial cell, cerebral cortex, PMID 12754213
CD40 interacts with Stat1 (physical association; CD40 dna). electrophoretic mobility supershift assay, macrophage, ascites, PMID 10823830; unspecified method, PMID 11086058; unspecified method, PMID 12754213; electrophoretic mobility supershift assay, microglial cell, cerebral cortex, PMID 12754213
CD40 interacts with TRAF1 (physical association). coimmunoprecipitation, blood vessel endothelial cell, saphenous vein, PMID 17332487; pull down, epithelial cell, ovary, PMID 9718306; pull down, PMID 10318845; affinity chromatography technology, PMID 9718306
CD40 interacts with Traf2 (physical association). coimmunoprecipitation, mature B cell, B-lymphoma cell line, PMID 19667091; affinity chromatography technology, PMID 23334419; anti bait coimmunoprecipitation, PMID 23334419
CD40 interacts with Traf3 (physical association). coimmunoprecipitation, mature B cell, B-lymphoma cell line, PMID 19667091; affinity chromatography technology, PMID 23334419; anti bait coimmunoprecipitation, PMID 23334419
CD40 physically interacts with CD40LG (physical interaction; CD40LG dna). chromatin immunoprecipitation assays, B cell, B-cell lymphoma cell, PMID 17567982
CD40 physically interacts with TRAF2 (physical interaction). gst pull down, PMID 16282325; coimmunoprecipitation, epithelial cell, mammary gland, PMID 12637493; gst pull down, PMID 8855313; affinity chromatography technology, fibroblast, kidney cell line, PMID 9168896; two hybrid, PMID 9020361; pull down, PMID 9990007; coimmunoprecipitation, PMID 10352240; fluorescent resonance energy transfer, PMID 20449947
CD40 physically interacts with Traf2 (physical interaction). gst pull down, kidney cell line, PMID 10080948
Complex of 3 interactors (physical association). gst pull down, PMID 12150997; coimmunoprecipitation, kidney cell line, PMID 12150997
Complex of 3 interactors (physical association). pull down, epithelial cell, ovary, PMID 9718306
Complex of 4 interactors (physical association). anti bait coimmunoprecipitation, lymphocyte, B-lymphoblastoid cell line, PMID 15485634
HSPA4 interacts with CD40 (physical association). pull down, epithelial cell, cervical cancer cell line, PMID 12356871; affinity chromatography technology, PMID 12356871
HSPA8 interacts with CD40 (physical association). pull down, epithelial cell, cervical cancer cell line, PMID 12356871
IL4R physically interacts with CD40 (physical interaction). coimmunoprecipitation, myofibroblast cell, lung, PMID 12207328
JAK3 interacts with CD40 (physical association). pull down, B cell, B-lymphoblastoid cell line, PMID 9133417; coimmunoprecipitation, B cell, B-lymphoblastoid cell line, PMID 9133417
KPNA1 interacts with CD40 (physical association). coimmunoprecipitation, B cell, diffuse large B-cell lymphoma cell, PMID 16644731
KPNB1 interacts with CD40 (physical association). coimmunoprecipitation, B cell, diffuse large B-cell lymphoma cell, PMID 16644731
REL physically interacts with CD40 (physical interaction). coimmunoprecipitation, B cell, B-cell lymphoma cell, PMID 17567982
STAT1 interacts with CD40 (physical association). electrophoretic mobility supershift assay, epithelial cell, cervical cancer cell line, PMID 10823830; electrophoretic mobility supershift assay, monocyte, peripheral blood mononuclear cell, PMID 15182726; unspecified method, PMID 12754213
TNFSF13B interacts with CD40 (transcriptional regulation). chromatin immunoprecipitation assays, B cell, diffuse large B-cell lymphoma cell, PMID 16644731; electrophoretic mobility supershift assay, B cell, diffuse large B-cell lymphoma cell, PMID 16644731
TNFSF13B physically interacts with CD40 (physical interaction; TNFSF13B dna). chromatin immunoprecipitation assays, B cell, B-cell lymphoma cell, PMID 17567982
TRAF2 interacts with CD40 (physical association). coimmunoprecipitation, blood vessel endothelial cell, saphenous vein, PMID 17332487; pull down, epithelial cell, ovary, PMID 9718306; pull down, B cell, B-lymphoblastoid cell line, PMID 9133417; pull down, PMID 10318845; biochemical, PMID 10428814; pull down, B cell, B-lymphoma cell line, PMID 20676093; affinity chromatography technology, PMID 21282461; affinity chromatography technology, PMID 16260598; affinity chromatography technology, PMID 9718306; affinity chromatography technology, PMID 10352240; affinity chromatography technology, PMID 12637493; affinity chromatography technology, PMID 12220533; affinity chromatography technology, PMID 21041727; affinity chromatography technology, PMID 11562359; affinity chromatography technology, PMID 21071692; affinity chromatography technology, PMID 19667091; affinity chromatography technology, PMID 9168896; affinity chromatography technology, PMID 20449947; affinity chromatography technology, PMID 20676093
TRAF3 interacts with CD40 (physical association). coimmunoprecipitation, blood vessel endothelial cell, saphenous vein, PMID 17332487; pull down, epithelial cell, ovary, PMID 9718306; pull down, B cell, B-lymphoblastoid cell line, PMID 9133417; pull down, PMID 10318845; affinity chromatography technology, PMID 7527023; affinity chromatography technology, PMID 16260598; affinity chromatography technology, PMID 9718306; affinity chromatography technology, PMID 17878343; affinity chromatography technology, PMID 12220533; affinity chromatography technology, PMID 10352240; affinity chromatography technology, PMID 21041727; affinity chromatography technology, PMID 19667091; affinity chromatography technology, PMID 9168896; affinity chromatography technology, PMID 12637493; affinity chromatography technology, PMID 11562359; biochemical, PMID 10428814
TRAF3 physically interacts with CD40 (physical interaction). coimmunoprecipitation, epithelial cell, mammary gland, PMID 12637493; affinity chromatography technology, fibroblast, kidney cell line, PMID 9168896; pull down, PMID 7527023; two hybrid, PMID 7527023; pull down, PMID 9384571; pull down, PMID 9990007; coimmunoprecipitation, PMID 10352240; pull down, PMID 7859281; pull down, PMID 7530216; two hybrid, PMID 7530216; two hybrid, PMID 7533327; pull down, PMID 14517219; pull down, PMID 24260396
TRAF5 interacts with CD40 (physical association). coimmunoprecipitation, blood vessel endothelial cell, saphenous vein, PMID 17332487; pull down, B cell, B-lymphoma cell line, PMID 20676093; affinity chromatography technology, PMID 12220533; affinity chromatography technology, PMID 11562359; affinity chromatography technology, PMID 21041727; affinity chromatography technology, PMID 20676093
TRAF6 interacts with CD40 (physical association). coimmunoprecipitation, blood vessel endothelial cell, saphenous vein, PMID 17332487; pull down, epithelial cell, ovary, PMID 9718306; pull down, B cell, B-lymphoma cell line, PMID 20676093; affinity chromatography technology, PMID 9718306; affinity chromatography technology, PMID 16260598; affinity chromatography technology, PMID 20449947; affinity chromatography technology, PMID 21041727; affinity chromatography technology, PMID 12637493; affinity chromatography technology, PMID 12220533; affinity chromatography technology, PMID 20676093
TRAF6 physically interacts with CD40 (physical interaction). anti tag coimmunoprecipitation, kidney cell line, PMID 10748240; gst pull down, PMID 9990007; gst pull down, PMID 16260598; coimmunoprecipitation, epithelial cell, mammary gland, PMID 12637493; pull down, PMID 9384571; pull down, PMID 9990007; fluorescent resonance energy transfer, PMID 20449947